MBD4
Organism: Homo sapiens
Identifier: O95243
Protein name: Methyl-CpG-binding domain protein 4

Regulation collected from pathway and interaction resources:
- PRKCA (Protein kinase C alpha type) activates MBD4 [PhosphoSite, SIGNOR, iPTMnet; PMID 19829383, 23195996]
- CDK7 (Cyclin-dependent kinase 7) inhibits MBD4 [SIGNOR; PMID 31466944]
- ERBB2 (Receptor tyrosine-protein kinase erbB-2) activates MBD4 [SIGNOR; PMID 22964581]
- SAE1+UBA2 complex activates MBD4 [SIGNOR; PMID 31476572]
- UBE2I (SUMO-conjugating enzyme UBC9) activates MBD4 [SIGNOR; PMID 31476572]
- Signalling regulators without a cited paper, each activates MBD4: TDG [Wang]
- AR (Androgen receptor) regulates transcription of MBD4 [HTRIdb; PMID 20610535]
- Sumoylation at Lys137 by UBE2I [SIGNOR; PMID 31476572]; UBA2 [SIGNOR; PMID 31476572]; SAE1 [SIGNOR; PMID 31476572]
- Phosphorylation at Ser165 by PRKCA [PhosphoSite, SIGNOR; PMID 23195996]
- Sumoylation at Lys215 by UBE2I [SIGNOR; PMID 31476572]; UBA2 [SIGNOR; PMID 31476572]; SAE1 [SIGNOR; PMID 31476572]
- Phosphorylation at Ser262 by PRKCA [PhosphoSite, SIGNOR; PMID 23195996]
- Sumoylation at Lys377 by UBE2I [SIGNOR; PMID 31476572]; UBA2 [SIGNOR; PMID 31476572]; SAE1 [SIGNOR; PMID 31476572]
- Binding partners, no direction known: CSNK2B [HPRD, SPIKE; PMID 14667819, 16713569]; FADD [HPRD, Lit-BM-17, SPIKE; PMID 12702765, 16189514]; HTT [IntAct, Lit-BM-17; PMID 23275563, 32814053]; MLH1 [BioGRID, HINT, HPRD, HuRI, Lit-BM-17, SPIKE; PMID 31476572, 10097147, 25358258, 16189514]

Intercellular roles and location: intracellular